# NUP98
Type: protein
Organism: Homo sapiens
Identifier: P52948
Protein name: Nuclear pore complex protein Nup98-Nup96

Curated causal relations that act on it:
1. DHX9 (ATP-dependent RNA helicase A) up-regulates the activity of NUP98 by binding.
  Evidence (PMID 28221134; Homo sapiens, HEK-293 cell): Here we report on the identification of the DExH/D-box helicase DHX9 as an intranuclear Nup98 binding partner. Various results, including in vitro assays, show that the FG/GLFG region of Nup98 binds to N- and C-terminal regions of DHX9 in an RNA facilitated manner. Importantly, binding of Nup98 stimulates the ATPase activity of DHX9, and a transcriptional reporter assay suggests Nup98 supports DHX9-stimulated transcription.
2. RAE1 (mRNA export factor RAE1) up-regulates the activity of NUP98 by binding.
  Evidence (PMID 16036565; Homo sapiens): Nup98 is a major interacting partner of Rae1 and known to beinvolved in mRNA export.
3. Interferon-type-I (protein family: IFNA1, IFNA2, IFNA10, IFNA7, IFNA21, IFNA5, IFNA14, IFNA17, IFNB1, IFNW1, IFNA6, IFNA4, IFNA16, IFNA8, IFNK) increases the expression of NUP98 by transcriptional regulation (indirect).
  Evidence (PMID 16036565; Homo sapiens): Nup98/Nup96 (41) and Rae1 (17)are up regulated by interferons, which revert the mRNAexport block induced by VSV M protein
4. 6 (ORF6 protein, Severe acute respiratory syndrome-related coronavirus) down-regulates the activity of NUP98 by binding.
  Evidence (PMID 32353860; Homo sapiens): Orf6 of SARS-CoV antagonizes host interferon signaling by perturbing nuclear transport, and the NUP98-RAE1 interaction with Orf6 may perform the same function for SARS-CoV-2.
5. CDK1 (Cyclin-dependent kinase 1) down-regulates the activity of NUP98 by phosphorylation at Ser612 (LNNSNLFsPVNRDSE), Thr670 (IAKPIPQtPESAGNK), Ser623 (RDSENLAsPSEYPEN).
  Evidence (PMID 21335236; Homo sapiens): We show that npc disassembly is a phosphorylation-driven process, dependent on cdk1 activity and supported by members of the nima-related kinase (nek) family. mitotic hyperphosphorylation of nup98 is accomplished by multiple kinases, including cdk1 and neks.
6. NEK6 (Serine/threonine-protein kinase Nek6) down-regulates the activity of NUP98 by phosphorylation at Ser608 (VLKNLNNsNLFSPVN), Ser839 (TSRCLIKsPDRLADI).
  Evidence (PMID 21335236; in vitro; done): To elucidate which of the identified sites can be targeted by CDK1/cyclin B1 and Nek6 in vitro (Figure S1D), we performed phosphorylation reactions using recombinant kinases and unlabeled ATP followed by phosphopeptide mapping (Table S1). MS analysis confirmed phosphorylation of S591 and S822 by Nek6 as well as phosphorylation of T529, T536, S595, S606, and T653 by CDK1. Phosphomimetic Mutants of Nup98 Show Defects in NPC Localization